AGTR1 (angiotensin II receptor, type 1)
Signalling relations curated in SPIKE. Organism: Homo sapiens.

- Member of: Rhodopsin-gamma (family)
- Upstream: MIR155 inhibits (-) AGTR1. activity assay [Martin 2007, PMID 17588946] [Martin 2006, PMID 16675453]
- Interacts with: AGT (IP) [PMID 16189514]; ARRB1 (IP) [PMID 17498700]; ZBTB16 [PMID 14657020]; GNAQ (IP) [PMID 17498700]; RAB5A (IP) [PMID 16189514]